MNXR194519: 3-hydroxy-L-kynurenine:glyoxylate aminotransferase (cyclizing)

Reaction: glycine + xanthurenate + H2O = glyoxylate + 3-hydroxy-L-kynurenine
Mass and charge balanced.
Compounds:
- glycine (MNXM29; chebi:57305), C2H5NO2, charge 0, SMILES [NH3+]CC(=O)[O-]
- xanthurenate (MNXM5989; chebi:71201), C10H6NO4, charge -1, SMILES O=C([O-])C1=CC(O)=C2C=CC=C(O)C2=N1
- H2O (WATER; mnx:WATER), H2O, charge 0, SMILES [H]O[H]
- glyoxylate (MNXM69; chebi:36655), C2HO3, charge -1, SMILES O=CC(=O)[O-]
- 3-hydroxy-L-kynurenine (MNXM728564; chebi:58125), C10H12N2O4, charge 0, SMILES NC1=C(O)C=CC=C1C(=O)C[C@H]([NH3+])C(=O)[O-]
EC numbers: 2.6.1.63 (kynurenine--glyoxylate transaminase)

The same reaction in each source database:
- KEGG R12693 (3-hydroxy-L-kynurenine:glyoxylate aminotransferase (cyclizing)): 3-Hydroxy-L-kynurenine + Glyoxylate <=> Xanthurenic acid + Glycine + H2O
- MetaCyc RXN-21999: 3-hydroxy-L-kynurenine + glyoxylate => xanthurenate + glycine + H2O
- Rhea 65900: 3-hydroxy-L-kynurenine + glyoxylate = xanthurenate + glycine + H2O
